Kinetic measurements of one enzymatic reaction
Homo sapiens: beta-glucosidase (EC 3.2.1.21), GBA3 (Q9H227). Source: Klotho-related protein is a novel cytosolic neutral beta-glycosylceramidase (PMID 17595169).
  - forward direction; rate law Michaelis-Menten; recombinant; pH 6, 37 °C; concentration(unknown compound) 0.025 mg/ml, Km(Glucosylceramide) 1.367e-05 ± 1.36e-06 M, kcat/Km(Glucosylceramide) 500 ± 0 M^-1 s^-1, kcat 0.007167 ± 0.0001667 s^-1

Reaction: H2O + Glucosylceramide <-> beta-D-Glucose + N-Acylsphingosine (SABIO-RK)